Noxa1 (MGI:MGI:2449980)
Organism: Mus musculus
Type: Gene Ontology causal activity model

Annotated activities:
- Noxa1 acts causally upstream of or within superoxide metabolic process [direct assay: PMID 12473664]
- Noxa1 has superoxide-generating NADPH oxidase activator activity [direct assay: PMID 12473664]